Organism: Cyanothece sp. (strain PCC 7425 / ATCC 29141)

Sub-pathway: AMP from IMP
Step 1 of 2: Adenylosuccinate synthetase, gene purA (Cyan7425_2532), UniProt B8HY86, EC 6.3.4.4
  IMP + L-aspartate + GTP = N(6)-(1,2-dicarboxyethyl)-AMP + GDP + phosphate + 2 H(+) [RHEA:15753]
  Cofactors: Mg(2+)
  Location: Cytoplasm
  Function: Plays an important role in the de novo pathway of purine nucleotide biosynthesis. Catalyzes the first committed step in the biosynthesis of AMP from IMP.
  Evidence for the pathway: by sequence model

Pathway: AMP biosynthesis via de novo pathway (purine metabolism) in Cyanothece sp. (strain PCC 7425 / ATCC 29141).
